Complex: SNARE complex STX1A-SNAP25-VAMP2
Organism: Homo sapiens
Complex Portal accession: CPX-26395
Also called: Syntaxin-1A-SNAP25-Synaptobrevin-2 complex
Assembly: Heterotrimer

SNARE complex required for fusion of synaptic vesicles enabling Ca2+-dependent neurotransmitter release at presynaptic terminals, specifically regulation of monoamine release. Mediates membrane fusion through the spontaneous assembly of four complementary SNARE (soluble N-ethylmaleimide-sensitive factor attachment protein receptors) motifs. SNAREs bind to each other in-trans, that is, with SNAREs anchored in each apposed tethered membrane. The assembly process leads to a tight connection between the fusing membranes and initiates membrane fusion. STX1A and SNAP25 are anchored to the presynaptic membrane, whereas VAMP2 is located on the synaptic vesicle membrane.

Properties: When interacting sets of SNAREs are combined, the SNARE motifs spontaneously associate to form elongated coiled coils of four intertwined, parallel alpha-helices (a SNAREpin), with each helix being provided by a different SNARE motif. The centre of the bundle contains 16 stacked layers of interacting side chains. These layers are largely hydrophobic, except for a central 0 layer that contains three highly conserved glutamine (Q) residues and one highly conserved arginine (R) residue. SNARE motifs are classified into Qa-, Qb-, Qc- and R-SNAREs and the hetero-oligomeric SNARE complexes that drive membrane fusion require that each parallel four-helix bundles is invariant and contains one each of the Qa-, Qb-, Qc- and R-SNAREs. SNAP25 contains both a Qb- and Qc-SNARE motif.

Gene Ontology: synaptic vesicle membrane (GO:0030672); presynaptic membrane (GO:0042734); synaptobrevin 2-SNAP-25-syntaxin-1a complex (GO:0070044); neurotransmitter secretion (GO:0007269); vesicle fusion (GO:0006906)

Components:
- SNAP25 (Synaptosomal-associated protein 25, UniProt P60880)
- VAMP2 (Vesicle-associated membrane protein 2, UniProt P63027)
- STX1A (Syntaxin-1A, UniProt Q16623)

Evidence: physical interaction evidence used in manual assertion (ECO:0000353); intact:EBI-21013565
References: PMID 37848589, PMID 29139159, PMID 20798282, PMID 26635000